Relations of Homo sapiens DNALI1 in Comparative Toxicogenomics Database, through Pathway Commons
This database curates links between chemicals and genes. Its gene-to-gene pairs are inferred by rule, often only because both genes are linked to the same chemical, so the cited papers may not show a direct effect.

DNALI1 has its expression controlled by NOG [PMID 27188386]; TGFB1 [PMID 30165855].
DNALI1 is affected by 17beta-estradiol [PMID 30165855]; CGP 52608 [PMID 28238834]; aristolochic acid A [PMID 33212167]; benzo[a]pyrene [PMID 27901495, 30157460, 32234424]; bisphenol A [PMID 31601247]; cadmium atom [PMID 21120746]; copper(II) sulfate [PMID 19549813]; cyclosporin A [PMID 27989131]; dorsomorphin [PMID 27188386]; doxorubicin [PMID 29803840]; lead(0) [PMID 19921347]; nickel sulfate [PMID 22714537]; paracetamol [PMID 29067470, 33387578]; phenylmercury acetate [PMID 27188386]; rotenone [PMID 29955902]; sodium arsenite [PMID 22714537]; sunitinib [PMID 31533062]; trichostatin A [PMID 24935251, 26272509, 27188386]; valproic acid [PMID 23179753, 24383497, 24935251, 25979313, 26272509, 27188386 and 1 more].
DNALI1 is in a complex with RORA.